Caption: Quorum-sensing circuits and biofilm formation. (A) V. cholerae. Three quorum-sensing circuits converge on HapR to regulate biofilm formation. A HapR-independent quorum-sensing pathway involving Qrr1 to -4 and VC0939, which encodes a GGDEF family protein, has also been identified. This protein is likely to be a DGC that makes c-di-GMP, which is a positive activator of biofilm formation. HapR inhibits biofilm formation via multiple pathways, one of which is by indirectly decreasing c-di-GMP concentrations in the cell. Curved arrows denote the flow of phosphate under low-cell-density conditions. Phosphate flow is reversed at high density. H and D refer to the histidine and aspartate residues, respectively, which accept and shuttle the phosphoryl group. Dotted lines denote hypothesized effects. The question mark refers to a hypothesized intermediate effector in the pathway that has not been identified. (Adapted from reference with permission of Blackwell Publishing Ltd.) (B) S. aureus: the Agr quorum-sensing pathway. A TCS composed of the histidine kinase AgrC and the response regulator AgrA responds to the presence of AIP. Phosphorylated AgrA activates transcription of the divergent PII and PIII operons. The PII operon encodes the machinery to synthesize, process, and detect AIP, while the PIII operon encodes RNAIII, the major effector of the quorum-sensing response. RNAIII regulates numerous downstream genes, two of which encode Aur and Spl proteases that are negative effectors of biofilm formation. The RNAIII transcript also encodes δ-hemolysin, which also inhibits biofilm formation. Curved arrows denote the flow of phosphate under high-cell-density conditions. H and D refer to the histidine and aspartate residues, respectively, which accept and shuttle the phosphoryl group. Broken lines connect the genes to their gene products. (C) P. aeruginosa. Las and Rhl pathways regulate quorum-sensing responses. The Rhl system is under the control of the Las system. LasR and RhlR, in the presence of their cognate autoinducers, activate a large number of genes, among which are those involved in exopolysaccharide production, eDNA, and biofilm formation. Broken lines connect the genes to their gene products.
Paper: Signals, Regulatory Networks, and Materials That Build and Break Bacterial Biofilms. Ece Karatan, et al. Microbiol Mol Biol Rev. 2009 Jun;73(2):310-347. PMC2698413, FIG. 3
Pathway figure: Quorum-sensing circuits and biofilm formation
